TMC2
Organism: Homo sapiens
Identifier: Q8TDI7
Protein name: Transmembrane channel-like protein 2

Regulation collected from pathway and interaction resources:
CIB2 (Calcium and integrin-binding family member 2) activates TMC2 [SIGNOR; PMID 28663585]
PCDH15 (Protocadherin-15) activates TMC2 [SIGNOR; PMID 25114259]

Intercellular roles and location: intracellular, ion channel, plasma membrane, transmembrane, transporter